# Amplified EGFR to PI3K signaling pathway
KEGG network element N00035, Homo sapiens
Type: Variant

Definition
EGFR* -> PI3K -> PIP3 -> AKT -> MTOR

Steps
(1) EGFR* activates PI3K (PIK3CA, PIK3CB, PIK3CD).
(2) PI3K leads to PIP3 (Phosphatidylinositol-3, 4, 5-trisphosphate).
(3) PIP3 activates AKT (AKT1, AKT2, AKT3).
(4) AKT activates MTOR.

Variants
- 1956v1 (EGFR*)  EGFR amplification

Metabolites
- Phosphatidylinositol-3,4,5-trisphosphate (C05981)

Genes
- EGFR; epidermal growth factor receptor (GeneID 1956)
- PIK3CA; phosphatidylinositol-4,5-bisphosphate 3-kinase catalytic subunit alpha (GeneID 5290)
- PIK3CB; phosphatidylinositol-4,5-bisphosphate 3-kinase catalytic subunit beta (GeneID 5291)
- PIK3CD; phosphatidylinositol-4,5-bisphosphate 3-kinase catalytic subunit delta (GeneID 5293)
- AKT1; AKT serine/threonine kinase 1 (GeneID 207)
- AKT2; AKT serine/threonine kinase 2 (GeneID 208)
- AKT3; AKT serine/threonine kinase 3 (GeneID 10000)
- MTOR; mechanistic target of rapamycin (GeneID 2475)

Network maps
- Glioma (nt06273)
- PI3K signaling (cancer) (nt06214)

Pathways
- Glioma (hsa05214)

Diseases
- Glioma (H00042)

References
- Bansal K et al. Molecular biology of human gliomas. Technol Cancer Res Treat 5:185-94 (2006) doi:10.1177/153303460600500302
- Soni D et al. Genetics of glioblastoma multiforme: mitogenic signaling and cell cycle pathways converge. J Clin Neurosci 12:1-5 (2005) doi:10.1016/j.jocn.2004.04.001
- Li X et al. PI3K/Akt/mTOR signaling pathway and targeted therapy for glioblastoma. Oncotarget 7:33440-50 (2016) doi:10.18632/oncotarget.7961
